Phosphatidylserines
Sus scrofa, Comparative Toxicogenomics Database, MeSH D010718

Effects on cell and tissue processes:
- [deoxynivalenol affects regulation of cellular metabolic process] which affects the abundance of Phosphatidylserines, in Intestinal Mucosa, Cell Line (PMID 35307453)
